Automatic matches of the figure's words to Homo sapiens gene names (unchecked): NHS, TBCC, ARL2, TBCA, TBCD, TBCE, TBCB

Caption: The α/β-tubulin heterodimer is assembled as a result of the action of a series of tubulin-specific chaperones (TBCA-E) whose function is to assemble the tubulin heterodimer. Nascent α- and β-tubulin polypeptides are protected from off-pathway folding pathways by interaction with the cytosolic chaperonin, CCT. The chaperonin provides a sequestered chamber within which productive folding can take place in the absence of interactions with other molecules that might lead to misfolding. One or more cycles of ATP-dependent interaction with CCT leads to the production of quasi-native tubulin folding intermediates, defined by the incorporation of GTP. These intermediates are captured upon discharge from CCT either by TBCA (in the case of β-tubulin) or TBCB (in the case of α-tubulin). TBCA/β-tubulin (Aβ) and TBCB/α-tubulin (Bα) transfer their respective target proteins to TBCD and TBCE. These two complexes (i.e. TBCD/β-tubulin [Dβ] and TBCE/α-tubulin [Eα]) converge to form a supercomplex (TBCD/β/TBCE/α). Entry of TBCC into this supercomplex triggers the hydrolysis of GTP in the β-tubulin E-site. This reaction acts as a switch for the release of the newly formed α/β-tubulin heterodimer, which is then competent for GTP exchange and polymerization into microtubules. The folding reaction is reversible: TBCD and TBCE are capable of interacting with the native heterodimer, sequestering the β- and α-subunit, respectively (the so-called backreaction, shown as dashed lines in the Figure). Arl2 interacts with TBCD, sequestering it and thereby preventing it from disrupting the native tubulin heterodimer. Based on , and .
Paper: Effect of TBCD and its Regulatory Interactor Arl2 on Tubulin and Microtubule Integrity. Guoling Tian, et al. Cytoskeleton (Hoboken). ;67(11):706-714. PMC2958230, F1
Pathway figure: Effect of TBCD and its Regulatory Interactor Arl2 on Tubulin and Microtubule Integrity
